Curated chemical-gene interactions, Comparative Toxicogenomics Database
Organism: Rattus norvegicus

The compound results in decreased expression of mRNA:
- Abcb1a, Acsl5, Avpr1a, E2f5, Ets1, Fhl3, Gng12, Gpx3, Hes6, Mid1, Mxd4, Nrip3, Onecut1, Pias3, Pla1a, Pla2g15, Plaat3, Ptprk, Sec16b, Spns2, Tbx15 (PMID 31628012)

The compound results in increased expression of mRNA:
- Acadm, Acsl1, Fabp1, Gsta1 (PMID 31628012)
- Cpt1a, Nr1i3, Ugt1a3 (PMID 19631232)
- Cyp4a1, Hmgcs2 (PMID 23315828)

The compound results in increased expression of protein:
- Gpt (PMID 31628012)

Interactions in context:
- the compound promotes the reaction [Phenobarbital results in increased expression of CYP2B1 mRNA] (PMID 19631232)
- the compound promotes the reaction [Phenobarbital results in increased expression of NR1I3 mRNA] (PMID 19631232)
- the compound binds to and results in increased activity of PPARA protein (PMID 19631232)
- [the compound results in increased activity of PPARA protein] promotes the reaction [Phenobarbital results in increased degradation of Triiodothyronine] (PMID 19631232)
- the compound promotes the reaction [Phenobarbital results in increased expression of UGT1A3 mRNA] (PMID 19631232)

Effects on cell and tissue processes:
- the compound results in decreased cholesterol biosynthetic process, in Serum (PMID 31628012)
- the compound results in increased mitotic cell cycle process, in Hepatocytes (PMID 31628012)

Compound: GW 7647 (MeSH C453899)
